Coal
Mus musculus, Comparative Toxicogenomics Database, MeSH D003031

Coal results in decreased expression of mRNA:
- Nqo1, Scd1, Sod1 (PMID 26774687)

Coal results in increased expression of mRNA:
- Cyp1a1 (PMID 26774687)

Coal results in increased secretion of protein:
- Il1b (PMID 32007923)

Interactions in context:
- [[Coal results in increased abundance of Particulate Matter] which co-treated with OVA protein] results in increased expression of and results in increased secretion of CXCL15 protein (PMID 30713661)
- [[Coal results in increased abundance of Particulate Matter] which co-treated with OVA protein] results in decreased expression of and results in decreased secretion of IFNG protein (PMID 30713661)
- [[Coal results in increased abundance of Particulate Matter] which co-treated with OVA protein] results in increased expression of IFNG mRNA (PMID 30713661)
- [[Coal results in increased abundance of Particulate Matter] which co-treated with OVA protein] results in increased expression of and results in increased secretion of IL17A protein (PMID 30713661)
- [[Coal results in increased abundance of Particulate Matter] which co-treated with OVA protein] results in increased expression of and results in increased secretion of IL4 protein (PMID 30713661)
- [[Coal results in increased abundance of Particulate Matter] which co-treated with OVA protein] results in increased expression of and results in increased secretion of IL7 protein (PMID 30713661)
- [[Coal results in increased abundance of Particulate Matter] which co-treated with OVA protein] results in decreased expression of and results in decreased secretion of TGFB1 protein (PMID 30713661)

Effects on cell and tissue processes:
- [Coal results in increased abundance of Particulate Matter] promotes the reaction [OVAL protein affects behavior], in Head (PMID 30713661)
- [Coal results in increased abundance of Particulate Matter] which affects behavior, in Head (PMID 30713661)
- OVAL protein promotes the reaction [[Coal results in increased abundance of Particulate Matter] which affects behavior], in Head (PMID 30713661)
- [[Coal results in increased abundance of Particulate Matter] which co-treated with OVA protein] results in increased immunoglobulin production involved in immunoglobulin-mediated immune response, in Serum (PMID 30713661)
- [[Coal results in increased abundance of Particulate Matter] which co-treated with OVA protein] results in increased leukocyte migration involved in inflammatory response, in Lung (PMID 30713661)
- [[Coal results in increased abundance of Particulate Matter] which co-treated with OVA protein] results in increased positive regulation of cytokine production involved in inflammatory response, in Lung (PMID 30713661)
- [[Coal results in increased abundance of Particulate Matter] which co-treated with OVA protein] affects regulation of immunoglobulin production, in Serum (PMID 30713661)
- [Coal results in increased abundance of Particulate Matter] promotes the reaction [OVAL protein affects respiratory system process], in Lung (PMID 30713661)
